SynGO synapse annotation of Syt7
GO-CAM causal activity model. Organism: Rattus norvegicus.
Rationale: Virmani et al focus on the differential role of synptotagmin-7 (syt-7) splicing variants on synaptic vesicle endocytosis. The syt-7 gene undergoes extensive alternative splicing. Here the authors function on two of these variants: syt-7 A, the full-length variant containing C2A and C2B domains a the C-terminal end of the protein, and syt-7 B, a short variant resulting from an in-frame stop codon in a conserved exon, resulting in a protein lacking the two C2 domains. Using unloading and subsequent uptake of FM-dyes to monitor endocytosis, the data in Fig. 2-4 show that expression of the two variants has opposite effects on endocytosis of synaptic vesicles: syt-7 B accelarates but syt-7A retards endocytosis (Fig. 5 and 7). To this end, the authors express each splicing variant as CFP fusion protein (attached to the C-terminus) and induce exocytosis of the readily releasable pool by short, intense stimulation (30 Hz, 2s) in the presence of FM1-43/FM2-10 dye in order to label actively recycling SVs. Then, various washing and reloading protocols are applied in order to assess the average size and heterogeneity of the recycling SV pools at these synapses. The data show that syt-7B expression increases the size of the SV pool labeled during the short stimulation, and the change in the slope (Fig. 2 D-E) indicates increase in the heterogeneity of the vesicle pool (findings abolished by a double C->A mutation in a mutant syt-7B form, marked as syt-7B*). However, the size of the total recycling pool of vesicles is not altered. The authors show that this observation is not due to a changed relative size of RRP (Fig. 3), but rather due to increase of the endocytosis rate (Fig. 4) as shown by comparison of F1/F2 for control and syt-7B expressing neurons with or without dye washing delay (abolished increase in FM labeling upon delayed washing post-stimulation). In contrast, expression of syt-7A causes a shift in the size of FM labeled SVs only during maximal stimulation (Fig. 5). Rather than changing the initial release of vesicles, overexpresssion of syt-7A causes faster synaptic depression during 10 Hz stimulation (Fig. 7) consistent with the delayed recycling of exocytosed vesicles, as observed also on EM, Fig. 6 (to be noted that other parameters such as RRP size, kinetics of release etc remain unchanged in control vs syt-7A expression neurons). From these observations, the authors conclude that syt-7A expression causes SV to enter a slow endocytotic recycling pathway.. Experimental description: Materials and Methods (Cell culture): Dissociated hippocampal cultures were prepared from 1- to 2-day-old Sprague Dawley rats 1/2/2018 Pim - Species of overexpressed Synaptotagmin-7 A/B isoforms is rat; traced back to PMID:11395007: "The alternatively spliced sequences were not only observed in PCR experiments with single-stranded cDNA from rat brain, but also in cDNA clones isolated from a rat brain cDNA library..."

Annotated activities:
1. activity of Syt7 [PMID 14532108]
   part of: regulation of synaptic vesicle endocytosis (occurs in hippocampal formation) [PMID 14532108]

Gene products: Syt7